# PHIP
Organism: Homo sapiens
Identifier: Q8WWQ0
Protein name: PH-interacting protein

Regulation collected from pathway and interaction resources:
- ATR (Serine/threonine-protein kinase ATR) acts on PHIP [SPIKE; PMID 18077418]
- AR (Androgen receptor) regulates transcription of PHIP [HTRIdb; PMID 20610535]
- FOXP3 (Forkhead box protein P3) regulates transcription of PHIP [HTRIdb; PMID 20554955]
- Binding partners, no direction known: STMN4 [HPRD, SPIKE; PMID 16169070]; TUBB3 [HPRD, SPIKE; PMID 16169070, 17145710]

Intercellular roles and location: intracellular, receptor